Organism: Mus musculus

Receptors in cell-cell communication lists:
Nrxn1 (Neurexin-1): listed by ConnectomeDB2025; PMID 32706374

Ligand: Tafa3
Protein name: Chemokine-like protein TAFA-3